Reaction: NAD+ + NSDHL <-> Enzyme-NAD+ complex (SABIO-RK)

Homo sapiens: sterol-4alpha-carboxylate 3-dehydrogenase (decarboxylating) (EC 1.1.1.170), NSDHL (Q15738). Source: Crystal structures of human NSDHL and development of its novel inhibitor with the potential to suppress EGFR activity (PMID 32140747).
  - NSDHL + NAD+ => Enzyme-NAD+ complex